Pathway: D-tagatose 6-phosphate degradation
Organism: Salmonella arizonae (strain ATCC BAA-731 / CDC346-86 / RSK2980)

Class: Carbohydrate metabolism

Sub-pathway: D-glyceraldehyde 3-phosphate and glycerone phosphate from D-tagatose 6-phosphate
Step 2 of 2: D-tagatose-1,6-bisphosphate aldolase subunit KbaY, gene kbaY (SARI_04361), UniProt A9MPP7, EC 4.1.2.40
  D-tagatofuranose 1,6-bisphosphate = D-glyceraldehyde 3-phosphate + dihydroxyacetone phosphate [RHEA:22948]
  Cofactors: Zn(2+)
  Evidence for the pathway: by sequence model
Step 2 of 2: D-tagatose-1,6-bisphosphate aldolase subunit KbaZ, gene kbaZ (SARI_04364), UniProt A9MPQ0
  Function: Component of the tagatose-1,6-bisphosphate aldolase KbaYZ that is required for full activity and stability of the Y subunit. Could have a chaperone-like function for the proper and stable folding of KbaY. When expressed alone, KbaZ does not show any aldolase activity.
  Evidence for the pathway: by sequence model
